# RIN1
Organism: Homo sapiens
Identifier: Q13671
Protein name: Ras and Rab interactor 1

Regulation collected from pathway and interaction resources:
ABL1 (Tyrosine-protein kinase ABL1) activates RIN1 [HINT, HPRD, IntAct, NetworKIN, PhosphoPoint, PhosphoSite, SIGNOR, SPIKE, Sparser, dbPTM; PMID 15886098, 33961781, 37219487, 9144171, 16497976, 17570479, 32152405, 17145710, 15951569, 18083107, 19534553]
HRAS (GTPase HRas) activates RIN1 [DIP, HINT, HPRD, InnateDB, IntAct, KEGG, Lit-BM-17, SPIKE, Wang; PMID 24441586, 9144171, 10545207, 11784866, 15031288, 15886098, 33961781, 34591612, 34591642, 7862125, 17145710]
ABL2 (Tyrosine-protein kinase ABL2) activates RIN1 [DIP, HINT, HPRD, IntAct, PhosphoPoint, SIGNOR, SPIKE, dbPTM, iPTMnet; PMID 9144171, 15886098, 33961781, 20841568, 17145710, 15951569, 18083107, 19534553]
PRKD1 (Serine/threonine-protein kinase D1) inhibits RIN1 [HPRD, PhosphoSite, RLIMS-P, SIGNOR, Sparser, dbPTM, iPTMnet, phosphoELM; PMID 11784866, 12829240, 21209314, 21357900, 18669648]
RRAS2 (Ras-related protein R-Ras2) activates RIN1 [HINT, HPRD, IntAct, KEGG, SPIKE; PMID 11788587, 33961781, 19060904, 31515488, 16189514]
NRAS (GTPase NRas) activates RIN1 [HINT, HuRI, IntAct, KEGG, Wang; PMID 33961781, 34591642, 32296183]
PKD1 (Polycystin-1) acts on RIN1 [HPRD, PhosphoSite, REACH, Sparser, iPTMnet, phosphoELM; PMID 11784866, 12829240]
AFDN (Afadin) activates RIN1 [SIGNOR; PMID 10545207]
CALM1 (Calmodulin-1) activates RIN1 [CA1, Cui2007, Wang; PMID 8824319]
CALM2 (Calmodulin-2) activates RIN1 [CA1, Cui2007, Wang; PMID 8824319]
CALM3 (Calmodulin-3) activates RIN1 [CA1, Cui2007, Wang; PMID 8824319]
ERBB2 (Receptor tyrosine-protein kinase erbB-2) acts on RIN1 [DOMINO, PhosphoPoint, SPIKE; PMID 16273093]
ERBB3 (Receptor tyrosine-protein kinase erbB-3) acts on RIN1 [DOMINO, PhosphoPoint, SPIKE; PMID 16273093]
PDPK1 (3-phosphoinositide-dependent protein kinase 1) acts on RIN1 [PhosphoSite; PMID 11784866]
PRKD2 (Serine/threonine-protein kinase D2) acts on RIN1 [PhosphoSite, iPTMnet; PMID 27137893]
RALGDS (Ral guanine nucleotide dissociation stimulator) activates RIN1 [SIGNOR; PMID 10545207]
RLF (Zinc finger protein Rlf) activates RIN1 [SIGNOR; PMID 10545207]
YWHAH (14-3-3 protein eta) inhibits RIN1 [CA1, Cui2007, Wang; PMID 11784866]
Signalling regulators without a cited paper, each activates RIN1: KRAS [Wang]
Phosphorylation at Tyr36 by ABL2 [KEA, Sparser, dbPTM; PMID 16497976, 17570479, 32152405, 15886098, 15951569, 18083107, 19534553]; ABL1 [KEA, Sparser, dbPTM; PMID 16497976, 17570479, 32152405, 15886098, 15951569, 18083107, 19534553]
Phosphorylation at Ser292 by PRKD1 [PhosphoSite, RLIMS-P, SIGNOR; PMID 21209314]; PRKD2 [PhosphoSite]
Phosphorylation at Ser351 by PRKD1 [HPRD, PhosphoSite, RLIMS-P, SIGNOR, Sparser, dbPTM, phosphoELM; PMID 11784866, 12829240, 21209314, 21357900, 18669648]; PKD1 [HPRD, KEA, PhosphoSite, REACH, Sparser, phosphoELM; PMID 11784866, 12829240]; PDPK1 [KEA; PMID 11784866]
Binding partners, no direction known: ANKS1A [HINT, HuRI; PMID 33961781]; CCM2 [HINT, HuRI, IntAct; PMID 33961781, 32296183]; LZTS2 [HINT, HuRI, IntAct; PMID 26871637, 25416956, 32296183]; YWHAB [HINT, HPRD, InnateDB, SPIKE; PMID 11784866, 9144171, 16189514]; YWHAE [HINT, HPRD, IntAct, SPIKE; PMID 11784866, 33961781, 9144171, 16189514]; YWHAZ [DOMINO, HINT, HPRD, SPIKE; PMID 9144171, 33961781]

Intercellular roles and location: intracellular
NetPath pathways: Epidermal growth factor receptor (EGFR)